Pathway: HIV protease inhibitors
KEGG reference pathway map07218
Class: Pathway map

Compounds:
Indinavir (C07051)
TMC 126 (C15659)
A 77003 (C15660)
A 80987 (C15661)
Dmp 323 (C15662)

References:
Tanaka C and Kato R (eds). [New Pharmacology (4th ed)] (In Japanese) Nankodo (2002)
Wlodawer A and Vondrasek J. Inhibitors of HIV-1 protease: a major success of structure-assisted drug design. Annu Rev Biophys Biomol Struct 27:249-84 (1998) PMID:9646869
Brik A and Wong CH. HIV-1 protease: mechanism and drug discovery. Org Biomol Chem 1:5-14 (2003) doi:10.1039/b208248a
Wynn GH et al. Antiretrovirals, part 1: overview, history, and focus on protease inhibitors. Psychosomatics 45:262-70 (2004) doi:10.1176/appi.psy.45.3.262
Sugiura W. [Progress in antiretroviral drugs] Uirusu 55:85-94 (2005) doi:10.2222/jsv.55.85
Mimoto T et al. KNI-102, a novel tripeptide HIV protease inhibitor containing allophenylnorstatine as a transition-state mimic. Chem Pharm Bull (Tokyo) 39:3088-90 (1991) PMID:1799953
PubMed ids linked to this entry: 12929379, 15123854, 16308534, 1799953, 9646869
